Selegiline
Rattus norvegicus, Comparative Toxicogenomics Database, MeSH D012642

Selegiline results in increased phosphorylation of protein:
- Akt1, Mapk1, Mapk3 (PMID 22019741)

Selegiline results in decreased activity of protein:
- Maob (PMID 15178694)

Selegiline results in increased localization of protein:
- Nfe2l2 (PMID 22019741)

Selegiline results in increased activity of protein:
- Nqo1 (PMID 22019741)

Selegiline results in decreased expression of mRNA:
- Th (PMID 11862330)

Interactions in context:
- 2-(4-morpholinyl)-8-phenyl-4H-1-benzopyran-4-one inhibits the reaction [[Selegiline co-treated with 1-Methyl-4-phenylpyridinium] results in increased phosphorylation of AKT1 protein] (PMID 22019741)
- [Selegiline co-treated with 1-Methyl-4-phenylpyridinium] results in increased phosphorylation of AKT1 protein (PMID 22019741)
- Selegiline promotes the reaction [Rotenone results in increased activity of CAT protein] (PMID 16490285)
- Selegiline inhibits the reaction [Paraquat affects the localization of GAPDH protein] (PMID 20478973)
- [Selegiline results in decreased activity of MAOB protein] which results in decreased abundance of 3,4-Dihydroxyphenylacetic Acid (PMID 16012872)
- [Selegiline results in decreased activity of MAOB protein] which results in decreased abundance of Homovanillic Acid (PMID 16012872)
- [Selegiline results in decreased activity of MAOB protein] which results in increased abundance of Dopamine (PMID 16012872)
- 2-(2-amino-3-methoxyphenyl)-4H-1-benzopyran-4-one inhibits the reaction [[Selegiline co-treated with 1-Methyl-4-phenylpyridinium] results in increased phosphorylation of MAPK1 protein] (PMID 22019741)
- [Selegiline co-treated with 1-Methyl-4-phenylpyridinium] results in increased phosphorylation of MAPK1 protein (PMID 22019741)
- 2-(2-amino-3-methoxyphenyl)-4H-1-benzopyran-4-one inhibits the reaction [[Selegiline co-treated with 1-Methyl-4-phenylpyridinium] results in increased phosphorylation of MAPK3 protein] (PMID 22019741)
- [Selegiline co-treated with 1-Methyl-4-phenylpyridinium] results in increased phosphorylation of MAPK3 protein (PMID 22019741)
- NFE2L2 mutant form inhibits the reaction [Selegiline inhibits the reaction [1-Methyl-4-phenylpyridinium results in decreased activity of NQO1 protein]] (PMID 22019741)
- NFE2L2 mutant form inhibits the reaction [Selegiline results in increased activity of NQO1 protein] (PMID 22019741)
- Selegiline inhibits the reaction [1-Methyl-4-phenylpyridinium results in decreased localization of NFE2L2 protein] (PMID 22019741)
- Selegiline inhibits the reaction [1-Methyl-4-phenylpyridinium results in decreased activity of NQO1 protein] (PMID 22019741)
- Selegiline inhibits the reaction [Paraquat affects the localization of SIAH1A protein] (PMID 20478973)
- Selegiline inhibits the reaction [Rotenone results in decreased expression of TH protein] (PMID 16490285)

Effects on cell and tissue processes:
- Selegiline inhibits the reaction [MAOB protein results in decreased aconitate hydratase activity], in PC12 Cells, Mitochondria (PMID 19526285)
- Selegiline inhibits the reaction [1-Methyl-4-phenylpyridinium results in decreased cell death], in PC12 Cells (PMID 14649725)
- Selegiline inhibits the reaction [[Oxygen deficiency co-treated with Glucose deficiency] results in increased cell death], in PC12 Cells (PMID 11779573)
- Selegiline metabolite inhibits the reaction [Selegiline inhibits the reaction [[Oxygen deficiency co-treated with Glucose deficiency] results in increased cell death]], in PC12 Cells (PMID 11779573)
- Selegiline metabolite promotes the reaction [[Oxygen deficiency co-treated with Glucose deficiency] results in increased cell death], in PC12 Cells (PMID 11779573)
- [Clorgyline co-treated with Selegiline] inhibits the reaction [Erythrosine results in decreased motor behavior], in Brain (PMID 19264092)
- Selegiline inhibits the reaction [MAOB protein results in decreased NADH dehydrogenase (ubiquinone) activity], in PC12 Cells, Mitochondria (PMID 19526285)
- Selegiline inhibits the reaction [MAOB protein results in decreased oxoglutarate dehydrogenase (succinyl-transferring) activity], in PC12 Cells, Mitochondria (PMID 19526285)
- Selegiline inhibits the reaction [MAOB protein results in decreased pyruvate dehydrogenase activity], in PC12 Cells, Mitochondria (PMID 19526285)
- Selegiline inhibits the reaction [1-Methyl-4-phenylpyridinium results in decreased regulation of mitochondrial membrane potential], in PC12 Cells (PMID 14649725)
- [Rotenone co-treated with Selegiline co-treated with Reserpine] results in increased response to oxidative stress, in PC12 Cells (PMID 15659109)
- Selegiline inhibits the reaction [1-Methyl-4-phenylpyridinium results in increased response to oxidative stress], in PC12 Cells (PMID 14649725)
- Selegiline inhibits the reaction [Rotenone results in increased response to oxidative stress], in PC12 Cells (PMID 18579341)
- Selegiline inhibits the reaction [MAOB protein results in decreased succinate dehydrogenase activity], in PC12 Cells, Mitochondria (PMID 19526285)
